Curated chemical-gene interactions, Comparative Toxicogenomics Database
Organism: Homo sapiens

The compound results in increased mutagenesis of protein:
- CD59 (PMID 17045307)

Compound: tetrachloroethane (MeSH C016134)
